rhapontigenin
Chlorocebus aethiops, Comparative Toxicogenomics Database, MeSH C431126

Effects on cell and tissue processes:
- rhapontigenin inhibits the reaction [Shiga Toxin 1 results in decreased cellular metabolic process], in Vero Cells (PMID 36535555)
- rhapontigenin inhibits the reaction [Shiga Toxin 2 results in decreased cellular metabolic process], in Vero Cells (PMID 36535555)
